ATP5F1: innate immunity interactions
Curated in InnateDB. Organism: Homo sapiens.

- ADRB2 physically associates with ATP5F1 (physical association). affinity chromatography technology, epithelial cell, embryonic kidney cell line, PMID 23798571
- CDK2 physically associates with ATP5F1 (physical association). coimmunoprecipitation, embryonic stem cell line, PMID 21319273
- RNF2 (RING1B) physically associates with ATP5F1 (physical association). anti bait coimmunoprecipitation, epithelial cell, prostate gland, PMID 24457600